MNXR105360: Spontaneous reaction

Reaction: 4-(2-Amino-3-hydroxyphenyl)-2,4-dioxobutanoate (MNXM163203) = xanthurenate (MNXM5989) + H2O (WATER)
Not balanced or not checked.
Compounds:
- 4-(2-Amino-3-hydroxyphenyl)-2,4-dioxobutanoate (MNXM163203; biggM:42A3HP24DB)
- xanthurenate (MNXM5989; chebi:71201), C10H6NO4, charge -1, SMILES O=C([O-])C1=CC(O)=C2C=CC=C(O)C2=N1
- H2O (WATER; mnx:WATER), H2O, charge 0, SMILES [H]O[H]

The same reaction in each source database:
- BiGG r0647 (Spontaneous reaction): H2O H2O + Xanthurenic acid = 4-(2-Amino-3-hydroxyphenyl)-2,4-dioxobutanoate
- BiGG r0647m (Spontaneous reaction): H2O H2O + Xanthurenic acid = 4-(2-Amino-3-hydroxyphenyl)-2,4-dioxobutanoate
